Relations of Homo sapiens RASD2 in Comparative Toxicogenomics Database, through Pathway Commons
Pathway Commons computed the links between genes from records about chemicals. Many just mean that two genes share a chemical or a treatment in the cited papers.

RASD2 is affected by 5-aza-2'-deoxycytidine [PMID 23300844]; CGP 52608 [PMID 28238834]; N(alpha)-methyl-L-tryptophan [PMID 31054353]; N-methyl-4-phenylpyridinium [PMID 24810058]; Resveratrol [PMID 23557933]; Rosiglitazone [PMID 25572481]; S-(1,2-dichlorovinyl)-L-cysteine [PMID 35811015]; acrylamide [PMID 28959563, 32763439]; benzo[a]pyrene [PMID 27901495]; butanal [PMID 26079696]; cisplatin [PMID 23300844]; copper(II) sulfate [PMID 19549813]; ethylparaben [PMID 37690743]; gold molecular entity [PMID 34973136]; lipopolysaccharide [PMID 35811015]; nickel atom [PMID 24768652, 25583101]; paracetamol [PMID 29067470, 33387578]; pentanal [PMID 26079696]; perfluorononanoic acid [PMID 32588087]; perfluorooctane-1-sulfonic acid [PMID 36864359]; sunitinib [PMID 31533062]; triclosan [PMID 30510588].
RASD2 is in a complex with RORA.